S-adenosyl-L-methionine biosynthesis in Listeria welshimeri serovar 6b (strain ATCC 35897 / DSM 20650 / CCUG 15529 / CIP 8149 / NCTC 11857 / SLCC 5334 / V8)

Class: Amino-acid biosynthesis

Sub-pathway: S-adenosyl-L-methionine from L-methionine
Step 1 of 1: S-adenosylmethionine synthase, gene metK (lwe1683), UniProt A0AJB9, EC 2.5.1.6
  L-methionine + ATP + H2O = S-adenosyl-L-methionine + phosphate + diphosphate [RHEA:21080]
  Cofactors: Mg(2+), K(+)
  Location: Cytoplasm
  Evidence for the pathway: by sequence model
